SynGO synapse annotation of Ctnna2
Organism: Mus musculus
Type: Gene Ontology causal activity model
Rationale: NCAT2 (Hirano et al., 1992), a rat mAb against alphaN-catenin, was used for production of other mAbs to this protein. alphaN-catenin selective monoclonal antibody is used in immunoperoxidase and immunogold labelling of cerebellum and cortex. The authors highlighted recruitment to symmetrical pre- and post synaptic adherence apositions that tend to border release site. They also show early developmental recruitment of this symmetrical adhesive structures prior to synaptic vesicle clustering. 2/11/2017 Pim - Based on the interaction with N-cadherin shown in Fig.8 the 'extrinsic component...' variant of membrane association was used.. Experimental description: Materials and methods. "For adult mice those older than 1 mo were used.........The days when the animals were born was regarded as postnatal day 0. The study also used chicken tissue but figures for the annotation involved mouse tissue.
Gene products: Ctnna2

Annotated activities:
1. activity of Ctnna2 [direct assay, electron microscopy, immunodetection assay: PMID 8909549]
   occurs in: extrinsic component of presynaptic membrane (part of cerebellum) [PMID 8909549]
2. activity of Ctnna2 [direct assay, electron microscopy, immunodetection assay: PMID 8909549]
   occurs in: extrinsic component of presynaptic membrane (part of parallel fiber to Purkinje cell synapse) [PMID 8909549]
3. activity of Ctnna2 [direct assay, electron microscopy, immunodetection assay: PMID 8909549]
   occurs in: extrinsic component of presynaptic membrane (part of hippocampal mossy fiber to CA3 synapse) [PMID 8909549]
4. activity of Ctnna2 [direct assay, electron microscopy, immunodetection assay: PMID 8909549]
   occurs in: extrinsic component of presynaptic membrane (part of cerebral cortex) [PMID 8909549]